Organism: Homo sapiens
Source: Ramilowski location, location

Members (76):
ACACB, ADAM10, ADAM15, ARL6IP1, ASPSCR1, ATP6V1B1, ATP6V1B2, AVEN, BCL2L11, BCL2L14, BIK, BLOC1S6, CD274, CDC42EP1, CDC42EP2, CDC42EP3, CDC42EP4, CDC42EP5, CHMP6, CNMD, DMTN, DNM1L, DOCK2, DOCK4, DOCK9, FAAH, FIBP, FRS2, GDPD5, HIP1, HIP1R, JAK1, JAK2, JAK3, LAPTM4A, LAPTM4B, LDLR, LST1, MAL2, MAP1LC3A, MAP1LC3B, MAP1LC3B2, MAP1LC3C, MS4A3, NHERF1, NHERF2, NRBP1, PALS1, PARD3, PARD3B
PCSK5, PCSK6, PDCD1LG2, PI4KB, PIP5K1C, PITPNM2, PITPNM3, RAC3, RAPGEF3, RC3H2, RILP, RNF128, RNF167, RNF34, SIPA1, SLC27A1, SLC2A10, SLC2A12, SLC2A4, SLC6A4, SNX18, STX12, SYTL3, TNFRSF17, TRIM23, VAMP5

Category: endomembrane system